# nuclear condensin complex
Organism: Saccharomyces cerevisiae S288C
Source: CYC2008 curated catalogue

Subunits:
- BRN1
- SMC2
- SMC4
- YCG1
- YCS4

Method: Affinity Capture-Western
References: PMID 10811823